Reaction: H2O + Nicotinamide hypoxanthine dinucleotide <-> Nicotinamide + IDPribose (SABIO-RK)

Oryctolagus cuniculus: NAD(P)+ nucleosidase (EC 3.2.2.6). Source: Purification and characterization of a pyridine nucleotide glycohydrolase from rabbit spleen (PMID 2613697).
  - Nicotinamide hypoxanthine dinucleotide + H2O => Nicotinamide + IDPribose; tissue spleen; rate law Michaelis-Menten; pH 6.5, 39 °C; Vmax 2.333e-05 mol s^-1 g^-1, Vmax/Km(Nicotinamide hypoxanthine dinucleotide) 0.7167 l g^-1 s^-1, concentration(Nicotinamide hypoxanthine dinucleotide) 0 to 0.004 M, concentration(unknown compound) 0.0037 mg/ml, Km(Nicotinamide hypoxanthine dinucleotide) 3.2e-05 M